Pathway figure: Mouse T cell development
Paper: HEMATOPOIESIS AND T-CELL SPECIFICATION AS A MODEL DEVELOPMENTAL SYSTEM. Ellen V. Rothenberg, et al. Immunol Rev. ;271(1):72-97. PMC4837658, F1
Automatic matches of the figure's words to Homo sapiens gene names (unchecked): MYB, RUNX1, GFI1, GATA3, TCF7, LEF1, HES1, BCL11B, ETS1, ETS2, ID3, LYL1, ERG, BCL11A, LMO2, KIT, IL7R, FLT3

Caption: Overview of mouse T cell development. (A) Stages of T cell development and regulatory genes active at different stages. Upper schematic: progression of stages from thymic entry to completion of TCR rearrangement in DP stage. For cell-surface markers used to define stages, see recent reviews (, ). The β-selection transition, in which DN3a cells pass quickly through the DN3b, DN4, and immature single positive (Imm SP) stages before arriving at the DP stage, is only triggered in cells that have successfully rearranged their Tcrb gene loci to express an in-frame TCRβ protein. To focus on steps leading to confirmation of T-cell identity, the figure omits alternative branches of T-cell development leading the TCRγδ cells and the positive and negative selection events that lead to functional sub-specialization after successful rearrangement of the Tcra locus to express TCRαβ dimers in the DP stage. Transcription factors and growth factor receptors listed are chosen as those known to play functional roles in aspects of normal or leukemic T cell development (see (, )). Gene names in parentheses denote expression at at lower levels or lower activity states than in stages where they are listed without parentheses. (B) Relationship of T-cell precursors to other hematopoietic fates. The figure presents a compromise view of the main inputs to the T-cell pathway relative to MPPs, LMPPs, and myeloid or erythroid-committed cell types. The yellow background and boldface type highlight stages that are in the pathway to generate T cells. For simplicity, pathways leading to eosinophils, basophils, and mast cells and the complexities of precursor relationships in the Innate Lymphoid Cell (ILC)—Natural Killer (NK) and Dendritic cell (DC) pathways are omitted. As described in the text, the roles of certain restricted progenitors in the erythromyeloid lineages are still controversial (dashed arrows). The main pathways indicated here are supported by recent single-cell analyses (, ).
